Pathway figure: Schematic overview of the pathway controlling translational changes in adipogenesis
Paper: Novel polysome messages and changes in translational activity appear after induction of adipogenesis in 3T3-L1 cells. Carolin Fromm-Dornieden, et al. BMC Mol Biol. 2012;13:9-9. PMC3347988, F4
Possible Homo sapiens genes, matched automatically to the figure's text: MYC, POLL, POLI, EIF4B

Caption: Schematic overview of the pathway controlling translational changes in adipogenesis. The PI3K/AKT/mTORC1 pathway, which is stimulated by insulin, leads to activation of eIF4B, which changes preferences in translation activity []. Regulation of C/EBPα could possibly be explained by up-regulation of eIF4b activity, as members of the C/EBP family are regulated at the translational level (dashed line). Additionally an increase in translation of adipogenesis genes mediated by eIF4B is thinkable (dashed line). c-MYC over-expression in cycling cells has been reported to block exit from the cell cycle, accelerate cell division, and increase cell size (reviewed in []). When c-MYC levels are high, 3T3-L1 adipoblasts are locked in a proliferation-competent state and normal differentiation can not be activated. Persisting high levels of c-MYC can inhibit the expression of genes that promote adipogenesis namely C/EBPα and PPARγ2 and therefore prevent terminal differentiation of preadipocytes to mature adipocytes [,]. c-MYC is an important regulator of ribogenesis, as it activates Pol I, Pol II and Pol III []. As a supplement in media, Ghrelin promotes the proliferation and differentiation of 3T3-L1 preadipocytes by increasing the mRNA levels of PPARγ and C/EBPα []. Ghrelin mRNA over-expressing 3T3-L1 cells, on the other hand, demonstrated significantly attenuated differentiation of preadipocytes into adipocytes []. Down-regulation of Ghrelin levels in the early phase of adipogenesis fits the known facts indicating a role of decreased endogenous Ghrelin levels in promoting adipogenesis).
